Hydrolysis of galabiosylceramide
KEGG network element N00644, Homo sapiens
Type: Reference

## Definition
Ga2Cer -- GLA -> GalCer -- GALC -> Ceramide

## Steps
(1) Ga2Cer (Galabiosylceramide) is converted or moved to GalCer (Galactosylceramide) by GLA.
(2) GalCer is converted or moved to Ceramide (N-Acylsphingosine) by GALC.

## Metabolites
Digalactosylceramide (G00497)
Galactosylceramide (G11121)
Ceramide (C00195)

## Genes
GLA; galactosidase alpha (GeneID 2717)
GALC; galactosylceramidase (GeneID 2581)

## Network maps
Sphingolipid degradation (nt06014)
Lysosome (nt06551)

## Pathways
Sphingolipid metabolism (hsa00600)
